gulonolactone
Mus musculus, Comparative Toxicogenomics Database, MeSH C007895

Interactions in context:
- [gulonolactone co-treated with GULO protein] results in increased abundance of Ascorbic Acid (PMID 16737683)
- [gulonolactone co-treated with GULO protein] results in increased abundance of sapropterin (PMID 16737683)
